MNXR133945: beta-lactamase

Reaction: moxalactam (MNXM1107872) + H2O (WATER) = Substituted beta-amino acid (MNXM740674)
Not balanced or not checked.
Compounds:
- moxalactam (MNXM1107872; chebi:599928), C20H20N6O9S, charge 0, SMILES CO[C@@]1(NC(=O)C(C(=O)O)C2=CC=C(O)C=C2)C(=O)N2C(C(=O)O)=C(CSC3=NN=NN3C)CO[C@@H]21
- H2O (WATER; mnx:WATER), H2O, charge 0, SMILES [H]O[H]
- Substituted beta-amino acid (MNXM740674; sabiorkM:6865)
EC numbers: 3.5.2.6 (beta-lactamase)

The same reaction in each source database:
- SABIO-RK 9729: H2O + Moxalactam = Substituted beta-amino acid
